Cardiac mitochondrion model: Nucleotides
Organism: Homo sapiens
1 reaction.
The model file names no subsystems; reactions are grouped by the subsystem or pathway that their identifiers have in BiGG, VMH, KEGG or MetaCyc, so a group may be only a fragment of its pathway.

1. Deoxyguanosine kinase, EC 2.7.1.113, 2.7.1.145, 2.7.1.74
   ATP C10H12N5O13P3 + Deoxyguanosine => ADP C10H12N5O10P2 + DGMP C10H12N5O7P + H+  (mitochondrion)